microRNA: mmu-miR-30a-5p
Species: Mus musculus
Database: miRTarBase
Content: experimentally tested microRNA to target interactions; genes are those of the organism named

Repressed targets with strong evidence (15):
- Snai1 (snail family zinc finger 1): Luciferase reporter assay, Western blot (site GCCCCGGGAGAAAGAUGUUUACA); PMID 21945074
- Mtdh (metadherin): Luciferase reporter assay, qRT-PCR; Immunofluorescence, Luciferase reporter assay, qRT-PCR, Western blot (site UACAACAGUUACCUGUUUACAA); PMID 24555094, 27882943
- Twf1 (twinfilin actin binding protein 1): Luciferase reporter assay, qRT-PCR; PMID 24555094
- Mdm2 (MDM2 proto-oncogene): Luciferase reporter assay, qRT-PCR; PMID 24555094
- Smad1 (SMAD family member 1): Luciferase reporter assay, qRT-PCR; PMID 24555094
- Bdnf (brain derived neurotrophic factor): ELISA, Luciferase reporter assay, Microarray, qRT-PCR; Luciferase reporter assay, Western blot (site GTTTACA, ACATTTC); PMID 20921386, 25330738
- Runx2 (runt related transcription factor 2): Luciferase reporter assay, qRT-PCR (site UGUUUACA); PMID 34635105
- Celsr3 (cadherin, EGF LAG seven-pass G-type receptor 3): Luciferase reporter assay, qRT-PCR; PMID 24555094
- Timp3 (tissue inhibitor of metalloproteinase 3): Luciferase reporter assay, qRT-PCR; PMID 24555094
- Irf4 (interferon regulatory factor 4): Luciferase reporter assay, Western blot; PMID 27581464
- Ak1 (adenylate kinase 1): Microarray, Luciferase reporter assay, Northern blot, qRT-PCR; PMID 19185580
- Ccne2 (cyclin E2): Luciferase reporter assay, qRT-PCR; PMID 24555094
- Tnrc6a (trinucleotide repeat containing 6a): Microarray, Luciferase reporter assay, Northern blot, qRT-PCR; PMID 19185580
- Egfr (epidermal growth factor receptor): Luciferase reporter assay, qRT-PCR; Microarray, Northern blot, qRT-PCR, Other, Luciferase reporter assay; PMID 24555094, 19185580
- Il21r (interleukin 21 receptor): Luciferase reporter assay; PMID 27006279

Weak evidence from HITS-CLIP, PMID 19536157 (2):
Wdr89, Tnrc6b

Weak evidence from HITS-CLIP, PMID 21258322 (5):
Csf1, Trp53rkb, Lpar3, Zfp9, Cd300a

Weak evidence from HITS-CLIP, PMID 23142080 (9):
- Camk4 (calcium/calmodulin-dependent protein kinase IV)
- Cdk13 (cyclin dependent kinase 13)
- Cep170b (centrosomal protein 170B)
- Fam227a (family with sequence similarity 227, member A)
- Ing1 (inhibitor of growth family, member 1)
- Ptrhd1 (peptidyl-tRNA hydrolase domain containing 1)
- Serpine1 (serine (or cysteine) peptidase inhibitor, clade E, member 1)
- Slc16a1 (solute carrier family 16 (monocarboxylic acid transporters), member 1)
- Tbc1d5 (TBC1 domain family, member 5)

Weak evidence from HITS-CLIP, PMID 23597149 (2):
- Il18r1 (interleukin 18 receptor 1)
- Reep4 (receptor accessory protein 4)

Weak evidence from HITS-CLIP, PMID 25083871 (18):
Amer1, Dpy19l1, Eno2, Gskip, Hoxb3, Ice2, Ints12, Mesd, Nfatc3, Pgr, Pigh, Rrad, Six4, Strip1, Tomm70a, Wdr44, Zfp446, Zfp711
